hsa-miR-7110-5p
Mus musculus, miRTarBase

Content: experimentally tested microRNA to target interactions; genes are those of the organism named

Weak evidence from HITS-CLIP聽, PMID 24038734 (1):
- Itga11 (integrin alpha 11)
